Antiemetic
KEGG drug group DG01762

[Class]
* Gastrointestinal agent

[Members]
* Domperidone
* D01745  Domperidone (JP19/USAN/INN)  <JP>
* D07868  Domperidone maleate
* Ondansetron
* D00456  Ondansetron (JAN/USP/INN)  <US>
* D00678  Ondansetron hydrochloride hydrate (JAN/USP)  <JP/US>
* Granisetron
* D04370  Granisetron (JAN/USAN/INN)  <US>
* D00677  Granisetron hydrochloride (JAN/USP)  <JP/US>
* Tropisetron
* D02130  Tropisetron (INN)
* D02041  Tropisetron hydrochloride (JAN)
* Dolasetron
* D07867  Dolasetron (INN)
* D00725  Dolasetron mesylate (USP)
* Palonosetron
* D07175  Palonosetron (INN)
* D05343  Palonosetron hydrochloride (JAN/USP)  <JP/US>
* Scopolamine
* D00138  Scopolamine (INN)  <US>
* D02071  Scopolamine hydrobromide (USP); Scopolamine hydrobromide hydrate (JP19)
* D07103  Cerium oxalate
* D01942  Chlorobutanol (JP19/NF/INN)
* D05010  Metopimazine (USAN/INN)
* D00306  Dronabinol (USP/INN)  <US>
* D05099  Nabilone (USAN/INN)  <US>
* Aprepitant
* D02968  Aprepitant (JAN/USP/INN)  <JP/US>
* D10895  Fosaprepitant (INN)
* D06597  Fosaprepitant dimeglumine (USAN); Fosaprepitant meglumine (JAN)  <JP/US>
* D06574  Casopitant mesylate (USAN)
* Rolapitant
* D10742  Rolapitant (USAN/INN)
* D08988  Rolapitant hydrochloride (USAN)  <US>
* Ramosetron
* D08466  Ramosetron (INN)
* D02016  Ramosetron hydrochloride (JAN)  <JP>
* Azasetron
* D07481  Azasetron (INN)
* D01613  Azasetron hydrochloride (JAN)
* Netupitant
* D05152  Netupitant (USAN/INN)
* D11065  Fosnetupitant (USAN/INN)
* D11370  Fosnetupitant chloride hydrochloride (JAN/USAN)  <JP>
* D02632  Indisetron hydrochloride (JAN)
* Itasetron
* D04642  Itasetron (USAN/INN)
* D09749  Itasetron hydrochloride hydrate (JAN)
* Benzamide type antiemetic
* DG00055  Metoclopramide
* D00726  Metoclopramide (JP19/INN)  <JP>
* D02213  Metoclopramide hydrochloride (JAN)  <JP>
* D05008  Metoclopramide hydrochloride (USP)  <US>
* D07101  Bromopride (INN)
* DG00058  Alizapride
* D07102  Alizapride (INN)
* D07563  Alizapride hydrochloride
* DG00059  Clebopride
* D03534  Clebopride (USAN)
* D01742  Clebopride malate (JP19)
* DG01520  Cinitapride
* D07700  Cinitapride (INN)
* D07701  Cinitapride tartrate
* DG01671  Trimethobenzamide
* D08643  Trimethobenzamide (INN)
* D02733  Trimethobenzamide hydrochloride (USP)  <US>
* D03060  Batanopride hydrochloride (USAN)
* D03662  Dazopride fumarate (USAN)
* D05348  Pancopride (USAN/INN)
* D06353  Zacopride hydrochloride (USAN)
* D06396  Renzapride (INN)
* D01838  Fabesetron hydrochloride (JAN)
* D02606  Pipamazine (INN)
* D03073  Bemesetron (USAN/INN)
* D04207  Flumeridone (USAN/INN)
* D04294  Galdansetron hydrochloride (USAN)
* D04821  Lurosetron mesylate (USAN)
